Chromatin organization

Organism: Homo sapiens
Source: Reactome R-HSA-4839726; GO: chromatin organization (GO:0006325)

Child pathways:
- ATP-dependent chromatin remodelers
- Chromatin modifying enzymes

Eukaryotic DNA is associated with histone proteins and organized into a complex nucleoprotein structure called chromatin. This structure decreases the accessibility of DNA but also helps to protect it from damage (reviewed in Li and Reinberg, 2011; Gilbert et al, 2005; Desjarlais and Tummino, 2016).
The 'building block' of chromatin is the nucleosome. This contains ~150 bp of DNA wrapped around a histone octamer which consists of two each of the core histones H2A, H2B, H3 and H4 in a 1.65 left-handed superhelical turn (Luger et al. 1997; Andrews & Luger, 2011).
Most nucleosome assembly occurs in a coordinated fashion during DNA replication, with histone deposition occurring on newly synthesized DNA. Local changes in chromatin organization are required for transcription, DNA repair, regulation of gene expression and other processes. The accessibility of DNA is regulated by chromatin modifying enzymes that deposit post-translational epigenetic marks on histones and DNA and by ATP-dependent chromatin remodellers that use the energy of ATP to assemble, rearrange and reposition nucleosomes (reviewed in Desjarlais and Tummino, 2016; Allis and Jenuwein, 2016; Morgan and Shilatifard, 2020; Reyes et al, 2021).
Evidence (PubMed): 33711345, 21332355, 27346641, 15598472, 26745824, 33257899, 21342762, 9305837

Participating genes (sub-pathways included) (342): ACTB, ACTL6A, ACTL6B, ADNP, ADNP2, AEBP2, ARID1A, ARID1B, ARID2, ARID4A, ARID4B, ARID5B, ASH1L, ASH2L, ATF2, ATF7IP, ATXN7, ATXN7L3, AXIN2, BCL11A, BCL11B, BCL7A, BCL7B, BCL7C, BICRA, BICRAL, BRD1, BRD7, BRD8, BRD9, BRMS1, BRPF1, BRPF3, BRWD1, CARM1, CBX1, CBX3, CCND1, CDC73, CDK2AP1, CDK2AP2, CDK4, CHD1, CHD2, CHD3, CHD4, CHD5, CHD6, CHD7, CHD8, CHD9, CHERP, CLOCK, COPRS, CREBBP, CTCF, CTNNB1, CTR9, DDX42, DDX46, DHX15, DKK2, DMAP1, DNMT3A, DOT1L, DPF1, DPF2, DPF3, DPY30, DR1, EED, EHMT1, EHMT2, ELP1, ELP2, ELP3, ELP4, ELP5, ELP6, ENY2, EP300, EP400, EPC1, EZH2, FAM124B, FBP1, G6PC1, GATAD2A, GATAD2B, GPS2, H2AB1, H2AC1, H2AC11, H2AC12, H2AC14, H2AC18, H2AC20, H2AC21, H2AC25, H2AC4, H2AC6, H2AC7, H2AJ, H2AX, H2AZ2, H2BC1, H2BC11, H2BC12, H2BC12L, H2BC13, H2BC14, H2BC15, H2BC17, H2BC18, H2BC21, H2BC26, H2BC3, H2BC4, H2BC5, H2BC9, H3-3A, H3C1, H3C15, H4C1, HAT1, HCFC1, HDAC1, HDAC10, HDAC2, HDAC3, HDAC8, HMG20B, IGF2, IKZF1, IKZF2, IKZF3, ING3, ING4, ING5, JADE1, JADE2, JADE3, JAK2, JMJD6, KANSL1, KANSL2, KANSL3, KAT14, KAT2A, KAT2B, KAT5, KAT6A, KAT6B, KAT7, KAT8, KDM1A, KDM1B, KDM2A, KDM2B, KDM3A, KDM3B, KDM4A, KDM4B, KDM4C, KDM4D, KDM5A, KDM5B, KDM5C, KDM5D, KDM6A, KDM6B, KDM7A, KMT2A, KMT2B, KMT2C, KMT2D, KMT5A, KMT5B, KMT5C, LEO1, MAFK, MBD2, MBD3, MBD3L1, MBD3L2, MBIP, MCRS1, MEAF6, MECOM, MORF4L1, MORF4L2, MRGBP, MSL1, MSL2, MSL3, MTA1, MTA2, MTA3, MYOD1, MYOG, NCOA1, NCOA2, NCOR1, NCOR2, NFE2L2, NFKB1, NFKB2, NKD2, NQO1, NR2C2, NR2F2, NSD1, NSD2, NSD3, OGT, PADI1, PADI2, PADI3, PADI4, PADI6, PAF1, PAX3, PBRM1, PCK1, PHF10, PHF2, PHF20, PHF21A, PHF5A, PHF6, PHF8, PRDM16, PRDM9, PRMT1, PRMT3, PRMT5, PRMT6, PRMT7, PUF60, PWWP2A, PWWP2B, RBBP4, RBBP5, RBBP7, RBM17, RCOR1, RELA, REST, RIOX2, RPS2, RTF1, RUVBL1, RUVBL2, SAP130, SAP18, SAP30, SAP30L, SETD1A, SETD1B, SETD2, SETD3, SETD6, SETD7, SETDB1, SETDB2, SF3A1, SF3A2, SF3A3, SF3B1, SF3B2, SF3B3, SF3B4, SF3B5, SF3B6, SGF29, SKIC8, SMARCA2, SMARCA4, SMARCB1, SMARCC1, SMARCC2, SMARCD1, SMARCD2, SMARCD3, SMARCE1, SMNDC1, SMYD2, SMYD3, SNRPA1, SNRPB, SNRPB2, SNRPD1, SNRPD2, SNRPD3, SNRPE, SNRPF, SNRPG, SNRPN, SS18, SS18L1, SSRP1, SUDS3, SUMO1, SUPT16H, SUPT20H, SUPT3H, SUPT7L, SUV39H1, SUV39H2, SUZ12, TADA1, TADA2A, TADA2B, TADA3, TAF10, TAF12, TAF5L, TAF6L, TAF9, TBL1X, TBL1XR1, TCF12, TCF19, TCF3, TCF4, TRRAP, U2SURP, UBE2I, USP22, UTY, VPS72, WDR5, WDR77, X59360, YEATS2, YEATS4, ZMYND8, ZNF532, ZNF592, ZNF687, ZNF827, ZZZ3
Influenza A virus (A/Puerto Rico/8/1934(H1N1)) genes: NP, PA, PB1, PB2
Influenza A virus genes: NS, Unknown